rnf145b (ZFIN:ZDB-GENE-030131-5264)
GO-CAM causal activity model. Organism: Danio rerio.

Annotated activities:
- rnf145b acts causally upstream of or within hemopoiesis [PMID 22139419]
- rnf145b acts causally upstream of or within myeloid cell development [PMID 22139419]